LINC02575 (Homo sapiens): relations recorded in Comparative Toxicogenomics Database
Gene-to-gene relations here were derived automatically, often by joining two papers through a shared chemical. They need not mean that one gene acts on the other.

LINC02575 has its expression controlled by NAT10 [PMID 35877022].
LINC02575 is affected by Securinine [PMID 32662633]; benzo[e]pyrene [PMID 30157460]; methapyrilene [PMID 30157460].